Organism: Mus musculus

Receptors in cell-cell communication lists:
- Cd36 (Platelet glycoprotein 4): listed by CellChatDB v2, CellTalkDB, ConnectomeDB2025, LIANA mouse consensus, NicheNet v1, OmniPath ligrecextra; THBS signalling; ecm-receptor; KEGG: mmu04512; inferred from the human pair; stimulation; PMID 27318326, 30231922
- Cd47 (Leukocyte surface antigen CD47): listed by CellChatDB v2, CellTalkDB, ConnectomeDB2025, LIANA mouse consensus, NicheNet v1; THBS signalling; ecm-receptor; KEGG: mmu04512; inferred from the human pair; PMID 20033473
- Sdc1 (Syndecan-1): listed by CellChatDB v2, LIANA mouse consensus, NicheNet v1, OmniPath ligrecextra; THBS signalling; ecm-receptor; KEGG: mmu04512; stimulation
- Itgav (Integrin alpha-V): listed by CellTalkDB, ConnectomeDB2025, NicheNet v1; inferred from the human pair; PMID 20033473
- Itgb3 (Integrin beta-3): listed by ConnectomeDB2025, NicheNet v1, OmniPath ligrecextra; inferred from the human pair; stimulation; PMID 20033473, 32196115
- Itga3+Itgb1: listed by CellChatDB v2, LIANA mouse consensus; THBS signalling; ecm-receptor; KEGG: mmu04512
- Itga5 (Integrin alpha-5): listed by LIANA mouse consensus, NicheNet v1; predicted
- Itga7 (Integrin alpha-7): listed by CellTalkDB, ConnectomeDB2025; inferred from the human pair; PMID 20019333
- Itgav+Itgb3: listed by CellChatDB v2, LIANA mouse consensus; THBS signalling; ecm-receptor; KEGG: mmu04512
- Itgb1 (Integrin beta-1): listed by NicheNet v1, OmniPath ligrecextra; stimulation; PMID 32196115
- Notch1 (Neurogenic locus notch homolog protein 1): listed by CellTalkDB, ConnectomeDB2025; PMID 29981303
- Sdc4 (Syndecan-4): listed by CellChatDB v2, OmniPath ligrecextra; THBS signalling; ecm-receptor; KEGG: mmu04512; stimulation
- A0A2R8W6P0: listed by OmniPath ligrecextra; stimulation; PMID 20033473
- Itga2b (Integrin alpha-IIb): listed by NicheNet v1
- Itga3 (Integrin alpha-3): listed by NicheNet v1
- Notch3 (Neurogenic locus notch homolog protein 3): listed by CellTalkDB; PMID 30502484

Ligand: Comp
Protein name: Cartilage oligomeric matrix protein